Pathway: S-adenosyl-L-methionine biosynthesis
Organism: Vibrio cholerae serotype O1 (strain ATCC 39315 / El Tor Inaba N16961)

Class: Amino-acid biosynthesis

Sub-pathway: S-adenosyl-L-methionine from L-methionine
Step 1 of 1: S-adenosylmethionine synthase, gene metK (VC_0472), UniProt Q9KUP3, EC 2.5.1.6
  L-methionine + ATP + H2O = S-adenosyl-L-methionine + phosphate + diphosphate [RHEA:21080]
  Cofactors: Mg(2+), K(+)
  Location: Cytoplasm
  Evidence for the pathway: by sequence model
